# CLK1
Type: protein
Organism: Homo sapiens
Identifier: P49759
Protein name: Dual specificity protein kinase CLK1

Targets:
- CLK1 up-regulates the activity of PTPN1 by phosphorylation at Ser50, Ser243, Ser242. PMID 10480872
- CLK1 up-regulates the activity of RBM17 by phosphorylation at Ser48, Ser202, Ser62, Ser288, Ser266, Ser222, Ser204, Ser291. PMID 23519612
- CLK1 up-regulates the activity of SRSF1 by phosphorylation. PMID 23707382, PMID 8617202
- CLK1 down-regulates ABL1 by phosphorylation at Thr735. PMID 18794806